Category: Neuronal ceroid lipofuscinosis
Organism: Homo sapiens
Source: UniProt keyword, keyword

Members (14):
ATP13A2, CLCN6, CLN3, CLN5, CLN6, CLN8, CTSD, CTSF, DNAJC5, GRN, KCTD7, MFSD8, PPT1, TPP1